Upp1 (MGI:MGI:1097668)
GO-CAM causal activity model. Organism: Mus musculus.

Annotated activities:
- Upp1 acts causally upstream of or within pyrimidine nucleotide metabolic process [PMID 15772079]
- Upp1 acts causally upstream of or within uridine metabolic process [PMID 15772079]
- Upp1 has uridine phosphorylase activity [PMID 15772079]